(Araf)2
KEGG glycan G01639

[Properties]
* Mass: 282.2
* Composition: (Araf)2

[Cross-references]
* CCSD
* :
* 35180
* 35182
* 35183
* GlyTouCan:
* G11627ZK
* JCGGDB:
* JCGG-STR001600
